SLC16A1 (solute carrier family 16 member 1)
Homo sapiens, PhosphoSitePlus regulatory sites

Protein type: Membrane protein, integral; Membrane protein, multi-pass; Mitochondrial; Transporter; Transporter, SLC family
UniProt: P53985

Modified sites with a known effect (1):
- K473 trimethylation: TSIDVAGkPNEVTKA | function: molecular association, regulation | process: carcinogenesis, induced; autophagy, inhibited | protein binding: TOLLIP (disrupted) | note: SETDB1-mediated tumor glycolysis and M2-like polarization of TAMs, correlated with tumor progression and overall survival in CRC. | PMID 37541664
